Norcantharidin triggers apoptotic cell death in non-small cell lung cancer via a mitophagy-mediated autophagy pathway
Norcantharidin triggers apoptotic cell death in non-small cell lung cancer via a mitophagy-mediated autophagy pathway. Zhilong Liu, et al. Ann Transl Med. 2021 Jun;9(12):971. PMC8267262, F7

Schematic diagrams depicting NCTD-induced inhibition of the Akt/mTOR pathway and activation of the AMPK/mTOR/ULK1 and JNK signaling pathways. NCTD, norcantharidin.
